# ELK4
Type: protein
Organism: Homo sapiens
Identifier: P28324
Protein name: ETS domain-containing protein Elk-4

Curated causal relations that act on it:
- CDK2 (Cyclin-dependent kinase 2) up-regulates the activity of ELK4 by phosphorylation at Ser387 (LSPVAPLsPARLQGA), Thr194 (SVIKFVTtPSKKPPV).
  Evidence (PMID 26028036; Homo sapiens): Phosphorylation of ELK4 at Thr194 and Ser387 by CDK2 is required for EGF-induced cell transformation.
  Evidence (PMID 26028036; Homo sapiens): Interestingly, CDK2 directly phosphorylates ELK4 at Thr194 and Ser387 and regulates ELK4 transcriptional activity, which serves as a mechanism to regulate c-fos expression.
- PCSK7 (Proprotein convertase subtilisin/kexin type 7) up-regulates ELK4 by phosphorylation.
  Evidence (PMID 9130707; Homo sapiens): In contrast, the tcf sap-1a is efficiently phosphorylated by p38 map kinase in vitro and in vivo on the homologous residues ser381 and ser387